Compound: 3-Methylbutyraldehyde oxime
KEGG compound C17255

Properties
- Formula: C5H11NO
- Exact mass: 101.0841
- Mol weight: 101.15

Reactions
- L-Leucine + 2 Oxygen + 2 NADPH + 2 H+ <=> 3-Methylbutyraldehyde oxime + 3 H2O + 2 NADP+ + CO2 (R08664, EC 1.14.13.-)

Pathways
- Biosynthesis of secondary metabolites (map01110)
- 2-Oxocarboxylic acid metabolism (map01210)

Cross-references
- CAS: 626-90-4
- PubChem: 96023662
- ChEBI: 80990
- J-GLOBAL: J134.731D
